MNXR119702: reaction in the MetaNetX namespace

Reaction: CMP (MNXM1103302) + a 5,10-methylenetetrahydrofolate (MNXM162297) + H2O (WATER) = a tetrahydrofolate (MNXM13027) + 5-hydroxymethylcytidine 5'-phosphate (MNXM147853)
Not balanced or not checked.
Compounds:
- CMP (MNXM1103302; chebi:60377), C9H12N3O8P, charge -2, SMILES NC1=NC(=O)N([C@@H]2O[C@H](COP(=O)([O-])[O-])[C@@H](O)[C@H]2O)C=C1
- a 5,10-methylenetetrahydrofolate (MNXM162297; metacycM:METHYLENE-THF-GLU-N), C20H21N7O5*, charge -1, SMILES [*]C(=O)CC[C@H](NC(=O)C1=CC=C(N2C[C@H]3CNC4=C(C(=O)NC(N)=N4)N3C2)C=C1)C(=O)[O-]
- H2O (WATER; mnx:WATER), H2O, charge 0, SMILES [H]O[H]
- a tetrahydrofolate (MNXM13027; metacycM:THF-GLU-N), C19H21N7O5*, charge -1, SMILES [*]C(=O)CC[C@H](NC(=O)C1=CC=C(NC[C@H]2CNC3=C(N2)C(=O)NC(N)=N3)C=C1)C(=O)[O-]
- 5-hydroxymethylcytidine 5'-phosphate (MNXM147853; metacycM:CPD-17143), C10H14N3O9P, charge -2, SMILES NC1=NC(=O)N([C@@H]2O[C@H](COP(=O)([O-])[O-])[C@@H](O)[C@H]2O)C=C1CO
EC numbers: 2.1.2; 2.1.2.-

The same reaction in each source database:
- MetaCyc RXN-15911: CMP + a 5,10-methylenetetrahydrofolate + H2O => 5-hydroxymethylcytidine 5'-phosphate + a tetrahydrofolate
- ModelSEED rxn43194: H2O + CMP + METHYLENE-THF-GLU-N = THF-GLU-N + 5-hydroxymethylcytidine 5'-phosphate
